Text mining of the figure suggests these Homo sapiens genes: IL10, TNF, IL12B, IL12A, IL17A, NELFCD, IRF6

Caption: TNF through TNFRp75 triggers IL-12/23p40 secretion by DCs. This IL-12/23p40 production is controlled by TNF/TNFRp55 pathway involving IL-10 and other unknown mechanisms. In the absence of the regulatory TNF/TNFRp55 circuit, DCs increase IL-12/23p40 secretion, driving the adaptive response to chronic Th1 and Th17 programs. Black spots represent inflammatory cytokines, and grey spots represent regulatory cytokines.
Paper: IL-12/23p40 overproduction by dendritic cells leads to an increased Th1 and Th17 polarization in a model of Yersinia enterocolitica-induced reactive arthritis in TNFRp55-/- mice. Andrea Constanza Mayordomo, et al. PLoS One. 2018;13(3):e0193573. PMC5832265, F9
Pathway figure: IL-12/23p40 overproduction by dendritic cells leads to an increased Th1 and Th17 polarization in a model of Yersinia enterocolitica-induced reactive arthritis in TNFRp55-/- mice
